Dephosphorylated G2/mitotic-specific cyclin-2 CLB2 (G2/mitotic-specific cyclin-2 CLB2, CLB2, UniProt P24869)

Organism: Saccharomyces cerevisiae S288C

Function:
B-type cyclin involved in cell cycle progression; activates Cdc28p to promote the transition from G2 to M phase; accumulates during G2 and M, then targeted via a destruction box motif for ubiquitin-mediated degradation by the proteasome; CLB2 has a paralog, CLB1, that arose from the whole genome duplication. - Yeast Genome

Regulation:
M-phase inducer phosphatase activates (+) Dephosphorylated G2/mitotic-specific cyclin-2 CLB2